Reaction: an acyl phosphate + hexopyranose = a carboxylate + D-hexose phosphate
Not balanced or not checked.
Compounds:
- an acyl phosphate (MNXM1999; chebi:59918), CO5P*, charge -2, SMILES [*]C(=O)OP(=O)([O-])[O-]
- hexopyranose (MNXM727742; chebi:167473), C6H12O6, charge 0, SMILES OCC1OC(O)C(O)C(O)C1O
- a carboxylate (MNXM739617; metacycM:Carboxylates), CO2*, charge -1, SMILES [*]C(=O)[O-]
- D-hexose phosphate (MNXM91164; chebi:15965)

The same reaction in each source database:
- MetaCyc: a D-hexose + an acyl phosphate = a D-hexose-phosphate + a carboxylate

Names: acyl-phosphate--hexose phosphotransferase
EC numbers: 2.7.1.61 (acyl-phosphate--hexose phosphotransferase)
Source identifiers: MetaCyc 2.7.1.61-RXN
MetaNetX MNXR148402
